Cone photoreceptor cells
Organism: Homo sapiens
Source: UniProt tissue, tissue

Members (5):
- GUCY2F, OPN1LW, OPN1MW, OPN1SW, PROM1